Pathway figure: GBGamma-induced relief of conformational  constraints in Ste5 promotes MAPK activation
Paper: Mutational Analysis Suggests That Activation of the Yeast  Pheromone Response Mitogen-activated Protein Kinase Pathway Involves  Conformational Changes in the Ste5 Scaffold Protein. Claudio Sette, et al. Mol Biol Cell. 2000 Nov;11(11):4033-4049. PMC15055, F10

Caption: Gβγ-induced relief of conformational constraints in Ste5 promotes MAPK activation. The findings obtained in this study suggest a model for how conformational changes in Ste5 contribute to the efficiency of MAPK activation. In naive cells, Ste5 exists as an oligomer (most simply, a dimer) and binds to Ste11, Ste7, and Fus3 in a conformational state that prevents phosphorylation of Ste11 by Ste20. Binding of Gβγ to the RING-H2 domain in Ste5 causes conformational changes that expose Ste11 and permit closer contact between the N and C termini of Ste5, thereby optimizing orientation of the bound kinases for cross-phosphorylation. Collectively, these events facilitating the Ste20-dependent activation of the three kinases of the MAPK module.
